Regulated entity: TGFB2
Type: protein
Organism: Homo sapiens
Identifier: P61812
Protein name: Transforming growth factor beta-2 proprotein

Curated causal relations that act on it:
Activated PSC (phenotype) up-regulates the quantity of TGFB2.
  Evidence (PMID 38540204; Homo sapiens, pancreas): Resident fibroblasts, especially PSC, have the ability to transdifferentiate from a "quiescent" retinoid/lipid storing phenotype in the normal pancreas to an "activated" α-smooth muscle-actin-producing myofibroblastic phenotype through tumor-derived stimuli such as cytokines (interleukin(IL)-1, IL-6, and IL-8 and tumor necrosis factor (TNF)-α), growth factors (platelet-derived growth factor (PDGF) and tumor growth factor (TGF)-β), and reactive oxygen species [33]. Activated PSCs can, in turn, produce autocrine factors such as PDGF, TGF-β, and cytokines, which may contribute to a looping mechanism promoting a desmoplastic reaction

TGFB2 (Transforming growth factor beta-2 proprotein) up-regulates TGFB2 by binding.
  Evidence (PMID 16885528; Homo sapiens): The active form of tgf-b is a dimer stabilized by hydrophobic interactions and usually further strengthened by an intersubunit disulfide bridge